Organism: Homo sapiens
Source: ICELLNET, functional category of intercellular communication
Parent category: receptor

Members (32):
1. CNTFR, CRLF2, CSF2RA, CSF2RB, CSF3R, EPOR, GHR, IL11RA, IL12RB1, IL12RB2, IL13RA1, IL13RA2, IL15RA, IL21R, IL23R, IL27RA, IL2RA, IL2RB, IL2RG, IL31RA, IL3RA, IL4R, IL5RA, IL6R, IL6ST, IL7R, IL9R, LEPR, LIFR, MPL, OSMR, PRLR

Category: cytokine type 1